Mineralocorticoids
Homo sapiens, Comparative Toxicogenomics Database, MeSH D008901

Interactions in context:
- CYP17A1 protein affects the abundance of Mineralocorticoids (PMID 18645707)
- HSD3B2 protein affects the chemical synthesis of Mineralocorticoids (PMID 15208301)

Effects on cell and tissue processes:
- Mineralocorticoids affects regulation of blood pressure, in Cardiovascular System (PMID 6276583)
